A KEGG ortholog group

## Pathways
- Photosynthesis - antenna proteins (map00196)
- Metabolic pathways (map01100)

## Functional classification
- KEGG Orthology (KO) > Brite Hierarchies > Protein families: metabolism > Photosynthesis proteins
- Photosynthesis proteins > Antenna proteins > Phycobilisome - Cyanobacteria, Red alga [OT] > Allophycocyanin (AP)

This ortholog is allophycocyanin-B.
KEGG ortholog K02095
Symbol: apcD

## Genes in model organisms
- Synechocystis sp. PCC 6803: apcD
